Organism: Helicobacter pylori (strain Shi470)

Sub-pathway: protoheme from protoporphyrin-IX
Step 1 of 1: Ferrochelatase, gene hemH (HPSH_05535), UniProt B2UUI4, EC 4.98.1.1
  heme b + 2 H(+) = protoporphyrin IX + Fe(2+) [RHEA:22584]
  Location: Cytoplasm
  Function: Catalyzes the ferrous insertion into protoporphyrin IX.
  Evidence for the pathway: by sequence model

Pathway: protoheme biosynthesis (porphyrin-containing compound metabolism) in Helicobacter pylori (strain Shi470).
